sintGEM: Other types of O-glycan biosynthesis
Organism: Sungouiella intermedia
2 reactions and 7 genes.

1. alpha 1,2-mannosyltransferase (r_0192), EC 2.4.1.-
   beta-D-mannosyldiacetylchitobiosyldiphosphodolichol + GDP-alpha-D-mannose → alpha-D-mannosyl-beta-D-mannosyldiacetylchitobiosyldiphosphodolichol + GDP + H+  (Golgi)
   Genes: YJL139C [Seq_1823] or YOR099W [Seq_1828] or YOR099W [Seq_1992] or YBR199W [Seq_2086] or YOR099W [Seq_2590] or YNL029C [Seq_604]
   Evidence: PMID 14752117, 21623372, 8631921, 9020857

2. dolichyl-phosphate-mannose--protein mannosyltransferase (r_0362), EC 2.4.1.109
   dolichyl D-mannosyl phosphate → dolichyl phosphate + H+ + mannan  (endoplasmic reticulum)
   Genes: (YGR199W [Seq_4470] and YDL095W [Seq_2641]) or (YGR199W [Seq_4470] and YDL095W [Seq_4864]) or (YGR199W [Seq_4908] and YDL095W [Seq_2641]) or (YGR199W [Seq_4908] and YDL095W [Seq_4864]) or YDL095W [Seq_2641] or YJR143C [Seq_4384] or YGR199W [Seq_4470] or YDL095W [Seq_4864] or YGR199W [Seq_4908]